sulfuryl fluoride
organism not stated, Comparative Toxicogenomics Database, MeSH C048899

Sulfuryl fluoride results in decreased activity of protein:
- PNPLA6 (PMID 8211998)
